GR 46611
Rattus norvegicus, Comparative Toxicogenomics Database, MeSH C119994

GR 46611 binds to protein:
- Htr1b (PMID 11888550)
